N(7)-methylguanine-tRNA biosynthesis in Ureaplasma urealyticum serovar 10 (strain ATCC 33699 / Western)

Class: tRNA modification

Member: tRNA (guanine-N(7)-)-methyltransferase, gene trmB (UUR10_0265), UniProt B5ZB79, EC 2.1.1.33
  guanosine(46) in tRNA + S-adenosyl-L-methionine = N(7)-methylguanosine(46) in tRNA + S-adenosyl-L-homocysteine [RHEA:42708]
  Function: Catalyzes the formation of N(7)-methylguanine at position 46 (m7G46) in tRNA.
  Evidence for the pathway: by sequence model
